Text mining of the figure suggests these Homo sapiens genes: GNB4, GNB3, STK24, GNB5, GNB2, GNB1

Caption: (A) Schematic representation of the pheromone pathway. When α-factor binds its receptor Ste2, the GEF activity of this GPCR is activated, causing the dissociation of the heterotrimeric G protein. Free Gβγ can recruit the scaffold protein Ste5 to the membrane, initiating the MAPK cascade. Phosphorylated Fus3 and Kss1 can phosphorylate other targets that initiate the mating response. (B) Image montage of YFP-Ste5 membrane recruitment. Saturating amounts of α-factor was added at time zero (indicated by the arrow) to strain YAB3770, and changes in fluorescence distribution were followed by time-lapse confocal microscopy. BF, bright field.
Paper: Quantitative Measurement of Protein Relocalization in Live Cells. Alan Bush, et al. Biophys J. 2013 Feb 5;104(3):727-736. PMC3566451, F1
Pathway figure: Schematic representation of the pheromone pathway
